importin subunit alpha-5
KEGG ortholog K23940
Symbol: KPNA1

## Pathways
Nucleocytoplasmic transport (map03013)
Salmonella infection (map05132)
Influenza A (map05164)
Chemical carcinogenesis - receptor activation (map05207)

## Functional classification
KEGG Orthology (KO) > Brite Hierarchies > Protein families: genetic information processing > Chromosome and associated proteins
Chromosome and associated proteins > Eukaryotic type > Centrosome formation proteins > Spindle formation proteins

## Genes in model organisms
Homo sapiens (human): KPNA1
Mus musculus (house mouse): Kpna1
Rattus norvegicus (rat): Kpna1
Danio rerio (zebrafish): kpna1

## Cross-references
TC: 1.I.1.1

## References
O'Neill RE and Palese P. NPI-1, the human homolog of SRP-1, interacts with influenza virus nucleoprotein. Virology 206:116-25 (1995) PMID:7831767
